Type: chemical
Organism: Homo sapiens

Targets:
- [this chemical] up-regulates the activity of P2RX7 by chemical activation. PMID 21262970

Regulator: clemastine
Identifier: CHEBI:3738